# hsa-miR-3529-3p

Organism: Mus musculus
Source: miRTarBase
Content: experimentally tested microRNA to target interactions; genes are those of the organism named

Weak evidence from HITS-CLIP聽, PMID 24038734 (2):
Ddit4 Tgfbr3
